# Ethanolamine-phosphate phospho-lyase (gene AGXT2L1, UniProt Q8TBG4, HMDBP03575, locus 4q25); also called Alanine--glyoxylate aminotransferase 2-like 1

Organism: Homo sapiens
Type: enzyme
EC: 4.2.3.2
Location: Mitochondrion (Potential)
General function: Involved in transaminase activity
Specific function: Catalyzes the pyridoxal-phosphate-dependent breakdown of phosphoethanolamine, converting it to ammonia, inorganic phosphate and acetaldehyde.
Domains: Aminotran_3 (PF00202)

## Associated metabolites
Pyridoxal 5'-phosphate; O-Phosphoethanolamine; Water; Acetaldehyde; Ammonia; Phosphate

## Gene Ontology
Biological process: cellular amino acid metabolic process
Cellular component: mitochondrion
Function: catalytic activity; transferase activity, transferring nitrogenous groups; pyridoxal phosphate binding; cofactor binding; transferase activity; binding; transaminase activity
Molecular function: ethanolamine-phosphate phospho-lyase activity; alanine-glyoxylate transaminase activity; pyridoxal phosphate binding

## References
PMID 14702039, PMID 15815621, PMID 15489334, PMID 7592550